plant sterol biosynthesis II

Organisms with evidence: Arabidopsis thaliana, Solanum tuberosum, Pisum sativum
Source: PlantCyc 17.0

Reactions in order:
[epoxysqualene biosynthesis]
1. 2 (2E,6E)-farnesyl pyrophosphate => presqualene pyrophosphate + pyrophosphate (EC 2.5.1.103; RXN-12263)
   enzyme: Glyma.11G112000 [Glycine max], encoded by Glyma.11G112000
   enzyme: Glyma.12G038200 [Glycine max], encoded by Glyma.12G038200
   enzyme: squalene synthase [Arabidopsis thaliana], encoded by SQS1 (AT4G34640); evidence: PMID 7892265, 9363754. Note: Squalene synthase (SQS) is an endoplasmic reticulum enzyme that converts two molecules of farnesyl diphosphate into squalene. It is a bifunctional enzyme that catalyzes i) the condensation of two farnesyl diphosphate molecules into a presqualene diphosphate intermediate, then ii) the reductive rearrangement of this intermediate into squalene in the presence of NADPH and Mg2+. In Arabidopsis SQS has two isoforms: SQS1 and SQS2, which are organized in tandem array.
   enzyme: squalene synthase [Panax ginseng], encoded by PSS; evidence: PMID 15356323. Note: A cDNA clone was isolated from ginseng leaf. The cDNA was recombinantly expressed in transgenic plants and the molecular weight of the protein was determined at 47.0 kDa. The protein was shown to catalyze the conversion of farnesyl diphosphate to squalene.
   enzyme: squalene synthase [Arabidopsis thaliana], encoded by SQS2 (AT4G34650); evidence: PMID 9363754. Note: Squalene synthase (SQS) is an endoplasmic reticulum enzyme that converts two molecules of farnesyl diphosphate into squalene. It is a bifunctional enzyme that catalyzes i) the condensation of two farnesyl diphosphate molecules into a presqualene diphosphate intermediate, then ii) the reductive rearrangement of this intermediate into squalene in the presence of NADPH and Mg2+. In Arabidopsis SQS has two isoforms: SQS1 and SQS2, which are organized in tandem array. SQS2 is highly homologous to SQS1.
2. presqualene pyrophosphate + NAD(P)H + H+ => squalene + NAD(P)+ + pyrophosphate (EC 2.5.1.21; RXN66-281)
   enzyme: Glyma.11G112000 [Glycine max], encoded by Glyma.11G112000
   enzyme: Glyma.12G038200 [Glycine max], encoded by Glyma.12G038200
   enzyme: squalene synthase [Botryococcus braunii], encoded by SS; evidence: PMID 10620354. Note: A cDNA clone was isolated Botryococcus braunii.This cDNA encoded a enzyme of 461 amino acids with homology 52% identity with Nicotiana tabacum, 51% with Arabidopsis thaliana, 48%. Expression in E.coli showed a increase in the levels of bacterial SS enzyme activity and no C30 botryococcene synthase activity.
   enzyme: squalene synthase [Arabidopsis thaliana], encoded by SQS1 (AT4G34640); evidence: PMID 7892265, 9363754. Note: Squalene synthase (SQS) is an endoplasmic reticulum enzyme that converts two molecules of farnesyl diphosphate into squalene. It is a bifunctional enzyme that catalyzes i) the condensation of two farnesyl diphosphate molecules into a presqualene diphosphate intermediate, then ii) the reductive rearrangement of this intermediate into squalene in the presence of NADPH and Mg2+. In Arabidopsis SQS has two isoforms: SQS1 and SQS2, which are organized in tandem array.
   enzyme: squalene synthase [Panax ginseng], encoded by PSS; evidence: PMID 15356323. Note: A cDNA clone was isolated from ginseng leaf. The cDNA was recombinantly expressed in transgenic plants and the molecular weight of the protein was determined at 47.0 kDa. The protein was shown to catalyze the conversion of farnesyl diphosphate to squalene.
   enzyme: squalene synthase [Arabidopsis thaliana], encoded by SQS2 (AT4G34650); evidence: PMID 9363754. Note: Squalene synthase (SQS) is an endoplasmic reticulum enzyme that converts two molecules of farnesyl diphosphate into squalene. It is a bifunctional enzyme that catalyzes i) the condensation of two farnesyl diphosphate molecules into a presqualene diphosphate intermediate, then ii) the reductive rearrangement of this intermediate into squalene in the presence of NADPH and Mg2+. In Arabidopsis SQS has two isoforms: SQS1 and SQS2, which are organized in tandem array. SQS2 is highly homologous to SQS1.
3. squalene + dioxygen + a reduced [NADPH-hemoprotein reductase] => (3S)-2,3-epoxy-2,3-dihydrosqualene + H2O + an oxidized [NADPH-hemoprotein reductase] (EC 1.14.14.17; SQUALENE-MONOOXYGENASE-RXN)
   enzyme: squalene epoxidase [Arabidopsis thaliana], encoded by SQE2 (AT2G22830), SQE1 (AT1G58440), SQE3 (AT4G37760); evidence: PMID 17426032. Note: There are six putative squalene epoxidase genes in the Arabidopsis genome, SQE1 (At1g58440), SQE2 (At2g22830), SQE3 (At4g37760), SQE4 (At5g24140), SQE5 (At5g24150) and SQE6 (At5g24160). Only three of them, SQE1, SQE2 and SQE3, were able to complement a yeast mutant.
   enzyme: squalene monooxygenase [Arabidopsis thaliana], encoded by SQE1 (AT1G58440); evidence: PMID 17426032. Note: There are six putative squalene epoxidase genes in the Arabidopsis genome, SQE1 (At1g58440), SQE2 (At2g22830), SQE3 (At4g37760), SQE4 (At5g24140), SQE5 (At5g24150) and SQE6 (At5g24160). Only three of them, SQE1, SQE2 and SQE3, were able to complement a yeast mutant.
   enzyme: squalene epoxidase [Panax notoginseng], encoded by SE; evidence: PMID 17852349. Note: A cDNA clone was isolated from ginseng Panax notoginseng root. The nucleotide sequence contains 1611 nucleotides and encodes 537 amino acid residues and the molecular weight of the protein was determined at 59.14 kDa. The protein was shown to catalyze the conversion of squalene to 2, 3-epoxysqualene which is one of the rate limiting steps in ginseng/saponin biosynthetic pathway.
4. (3S)-2,3-epoxy-2,3-dihydrosqualene => cycloartenol (EC 5.4.99.8; CYCLOARTENOL-SYNTHASE-RXN)
   enzyme: cycloartenol synthase [Kandelia candel], encoded by KcCAS; evidence: PMID 17617700. Note: A cDNA clone was isolated from roots of K. candel and the cDNA encoded an oxidosqualene cyclase. The deduced amino acid sequence showed 82% homology to cycloartenol synthase from Lotus japonicus (OSC5) and Ricinus cummunis (RcCAS), suggesting that these are cycloartenol synthases of K. candel. The cDNA was recombinantly expressed in yeast deficient in lanosterol synthase. The cDNA was shown to be a cycloartenol synthase that catalyzes the formation of cycloartenol
   enzyme: cycloartenol synthase [Avena strigosa], encoded by cs1; evidence: PMID 11606766. Note: A cDNA clone was isolated from 3 day old seedlings of wild type diploid oat Avena strigosa accesion S75. The cDNA was recombinantly expressed in yeast. The cDNA was shown to express an enzyme that catalyzed the formation of cycloartenol.The gene is called AsCS1.
   enzyme: cycloartenol synthase [Panax ginseng], encoded by OSCPNX1; evidence: PMID 9746369. Note: A cDNA was isolated from suspended cells of hairy roots of Panax ginseng. The cDNA was recombinantly expressed in yeast cells and the molecular weight of the protein was determined at 86.1 kDa. The protein was shown to catalyze the conversion of (3S)-2,3-epoxy-2,3-dihydrosqualene to cycloartenol.
   enzyme: cycloartenol synthase [Rhizophora stylosa], encoded by RcCAS; evidence: PMID 17617700. Note: A cDNA clone was isolated from leaves of R. stylos and the cDNA encoded an oxidosqualene cyclase. The deduced amino acid sequence showed 82% homology to cycloartenol synthase from Lotus japonicus (OSC5) and Ricinus cummunis (RcCAS), suggesting that it is a cycloartenol synthase of R. stylos. The cDNA was recombinantly expressed in yeast deficient in lanosterol synthase. The cDNA was shown to be a cycloartenol synthase that catalyzes the formation of cycloartenol
   enzyme: cycloartenol synthase [Adiantum capillus-veneris], encoded by ACX; evidence: PMID 18154734. Note: A cDNA clone was isolated from the aerial parts of Adiantum capillus-veneris. The cDNA was recombinantly expressed in yeast mutant as shown to be a cycloartenol synthase called ACX. This enzyme was phylogenetically in the cluster of higher plants CASs.
   enzyme: cycloartenol synthase [Oryza sativa], encoded by LOC_Os02g04710. Note: This enzyme has cycloartenol synthase activity when expressed in yeast. It does not appear to generate any side products but, the cycloartenol that it produces in the experiment is further metabolized by the yeast [PMID 21526825].
   enzyme: cycloartenol synthase [Arabidopsis thaliana], encoded by CAS1 (AT2G07050)
5. cycloartenol + 2 ferrocytochrome b5 + dioxygen + 2 H+ => 4α-hydroxymethyl,4β,14α-dimethyl-9β,19-cyclo-5α-cholest-24-en-3β-ol + 2 ferricytochrome b5 + H2O (EC 1.14.13; RXN-11946)
   no enzyme is linked to this step in the database
6. 4α-hydroxymethyl,4β,14α-dimethyl-9β,19-cyclo-5α-cholest-24-en-3β-ol + 2 ferrocytochrome b5 + dioxygen + 2 H+ => 4α-formyl,4β,14α-dimethyl-9β,19-cyclo-5α-cholest-24-en-3β-ol + 2 ferricytochrome b5 + 2 H2O (EC 1.14.13; RXN-11947)
   no enzyme is linked to this step in the database
7. 4α-formyl,4β,14α-dimethyl-9β,19-cyclo-5α-cholest-24-en-3β-ol + 2 ferrocytochrome b5 + dioxygen + H+ => 4α-carboxy,4β,14α-dimethyl-9β,19-cyclo-5α-cholest-24-en-3β-ol + 2 ferricytochrome b5 + H2O (EC 1.14.13; RXN-11948)
   no enzyme is linked to this step in the database
8. 4α-carboxy,4β,14α-dimethyl-9β,19-cyclo-5α-cholest-24-en-3β-ol + NAD+ => 4α,14α-dimethyl-9β,19-cyclo-5α-cholest-24-en-3-one + NADH + CO2 (EC 1.1.1; RXN-11949)
   no enzyme is linked to this step in the database
9. 2 H+ + 2 NADPH + 4α,14α-dimethyl-9β,19-cyclo-5α-cholest-24-en-3-one => 2 NADP+ + 2 31-norcycloartenol (EC 1.1.1; RXN-11950)
   no enzyme is linked to this step in the database
10. 31-norcycloartenol => 4α,14α-dimethyl-5α-cholesta-8,24-dien-3β-ol (EC 5.5.1.9; RXN-11876)
   no enzyme is linked to this step in the database
11. 4α,14α-dimethyl-5α-cholesta-8,24-dien-3β-ol + 3 dioxygen + 3 reduced [NADPH-hemoprotein reductase] => 4α-methyl-5α-cholesta-8,14,24-trien-3β-ol + formate + 4 H2O + 3 oxidized [NADPH-hemoprotein reductase] + H+ (EC 1.14.14.154; RXN-11881)
   no enzyme is linked to this step in the database
12. 4α-methyl-5α-cholesta-8,14,24-trien-3β-ol + NADPH + H+ => 4α-methyl-zymosterol + NADP+ (EC 1.3.1.70; RXN-11878)
   no enzyme is linked to this step in the database
13. 4α-methyl-zymosterol <=> 4α-methyl-5α-cholesta-7,24-dien-3β-ol (EC 5.3.3.5; RXN-11884)
   no enzyme is linked to this step in the database
14. 4α-methyl-5α-cholesta-7,24-dien-3β-ol + dioxygen + 2 ferrocytochrome b5 + 2 H+ => 4α-hydroxymethyl-5α-cholesta-7,24-dien-3β-ol + 2 ferricytochrome b5 + H2O (EC 1.14.13; RXN-11956)
   no enzyme is linked to this step in the database
15. 4α-hydroxymethyl-5α-cholesta-7,24-dien-3β-ol + dioxygen + 2 ferrocytochrome b5 + 2 H+ => 4α-formyl-5α-cholesta-7,24-dien-3β-ol + 2 ferricytochrome b5 + 2 H2O (EC 1.14.13; RXN-11957)
   no enzyme is linked to this step in the database
16. 4α-formyl-5α-cholesta-7,24-dien-3β-ol + dioxygen + 2 ferrocytochrome b5 + H+ => 4α-carboxy-5α-cholesta-7,24-dien-3β-ol + 2 ferricytochrome b5 + H2O (EC 1.14.13; RXN-11958)
   no enzyme is linked to this step in the database
17. 4α-carboxy-5α-cholesta-7,24-dien-3β-ol + NAD+ => 5α-cholesta-7,24-dien-3-one + NADH + CO2 (EC 1.1.1.418; RXN-11959)
   enzyme: 4α-carboxy-5α-cholesta-7,24-dien-3β-ol dehydrogenase/C4-decarboxylase [Arabidopsis thaliana], encoded by AT3BETAHSD/D2 (AT2G26260); evidence: PMID 16835224. Note: The bifunctional Arabidopsis protein encoded by gene 3β-HSD/D2 was shown to complement the yeast strain erg26 deficient in Erg26p which requires ergosterol or cholesterol supplementation for viability. Note: the last seven terminal amino acids of the cloned sequence were replaced with the KKID sequence for efficient targeting of the recombinant protein to the Saccharomyces ER. The activity of the enzyme was also assessed by partial purification of the recombinant protein in the form of microsomal preparations. NAD+ was used a cofactor. A variety of substrates were assayed. It was determined that the enzyme could catalyze both the dehydrogenation and decarboxylation of a number of 3β-hydroxy-4-carboxysterols leading to the formation of their corresponding 3-oxo-C4-decarboxylated products. In addition, it was assessed that the 3-α-configuration was dehydrogenated although with a 50-fold lower activity than its 3β epimer.
   enzyme: 4α-carboxy-5α-cholesta-7,24-dien-3β-ol dehydrogenase/C4-decarboxylase [Arabidopsis thaliana], encoded by AT3BETAHSD/D1 (AT1G47290); evidence: PMID 16835224. Note: The bifunctional Arabidopsis protein encoded by gene 3β-HSD/D1 was shown to complement the yeast strain erg26 deficient in Erg26p which requires ergosterol or cholesterol supplementation for viability. Note: the last seven terminal amino acids of the cloned sequence were replaced with the KKID sequence for efficient targeting of the recombinant protein to the Saccharomyces ER. The activity of the enzyme was also assessed by partial purification of the recombinant protein in the form of microsomal preparations. NAD+ was used a cofactor. A variety of substrates were assayed. It was determined that the enzyme could catalyze both the dehydrogenation and decarboxylation of a number of 3β-hydroxy-4-carboxysterols leading to the formation of their corresponding 3-oxo-C4-decarboxylated products. In addition, it was assessed that the 3-α-configuration was dehydrogenated although with a 50-fold lower activity than its 3β epimer.
18. 2 H+ + 2 NADPH + 5α-cholesta-7,24-dien-3-one => 2 NADP+ + 2 5α-cholesta-7,24-dien-3β-ol (EC 1.1.1; RXN-11961)
   no enzyme is linked to this step in the database
19. 5α-cholesta-7,24-dien-3β-ol + 2 ferrocytochrome b5 + dioxygen + 2 H+ => 7-dehydrodesmosterol + 2 ferricytochrome b5 + 2 H2O (EC 1.14.19.20; RXN-11887)
   no enzyme is linked to this step in the database
20. 7-dehydrodesmosterol + NADPH + H+ => desmosterol + NADP+ (EC 1.3.1.21; RXN66-27)
   no enzyme is linked to this step in the database
21. desmosterol + NADPH + H+ => cholesterol + NADP+ (EC 1.3.1.72; RXN66-28)
   enzyme: desmosterol side chain reductase [Solanum lycopersicum], encoded by SSR2; located in endoplasmic reticulum membrane; evidence: PMID 11519011, 20935049, 25217510. Note: Using the human 24-dehydrocholesterol reductase (DHCR24) as probe and performing an blast against the tomato database resulted in the identification of a cDNA (SSR2) coding for an enzyme which is putatively involved in sterol metabolism. The gene SSR2 is not located to the tomato gene cluster for steroidal glycoalkaloid biosynthesis on chromosomes 7 and 12 but is located to chromosome 2. The molecular function of the SSR2 encoded protein was established in in vivo and in vitro experiments. When SSR2 was expressed in an yeast strain (T31) modified for sterol biosynthesis which accumulates desmosterol, an significant amount of cholesterol was observed indicating that SSR2 encoded for a Δ24(25) reductase. SSR2 was expressed in a modified yeast strain (erg4) inhibited in C-24 alkylsterol biosynthesis and the recombinant protein tested in vitro for substrate specificity. It could be demonstrated that the recombinant protein successfully catalyzed the side chain reduction of cycloartenol to form cycloartanol and desmosterol to yield cholesterol, respectively in a NADPH-dependent reaction. The function of the tomato sterol side chain reductase (SSR2) was also confirmed in RNAi-silenced tomato lines which showed a significant drop of cholesterol and the predominant steroidal glycoalkaloid α-tomatine in the respective transformed lines underlining the metabolic connection between cholesterol biosynthesis and α-tomatine biosynthesis.
   enzyme: desmosterol side chain reductase [Solanum tuberosum], encoded by SSR2; evidence: PMID 11519011, 11125077, 25217510. Note: Using the human 24-dehydrocholesterol reductase (DHCR24) as probe and performing an blast against the potato unigene database resulted in the identification of a cDNA (SSR2) coding for an enzyme which is putatively involved in sterol metabolism. The gene SSR2 is not located to the potato gene cluster for steroidal glycoalkaloid biosynthesis on chromosomes 7 and 12 but is located to chromosome 2. The molecular function of the SSR2 encoded protein was established in in vivo and in vitro experiments. When SSR2 was expressed in an yeast strain (T31) modified for sterol biosynthesis which accumulates desmosterol, an significant amount of cholesterol was observed indicating that SSR2 encoded for a Δ24(25) reductase. SSR2 was expressed in a modified yeast strain (erg4) inhibited in C-24 alkylsterol biosynthesis and the recombinant protein tested in vitro for substrate specificity. It could be demonstrated that the recombinant protein successfully catalyzed the side chain reduction of cycloartenol to form cycloartanol and desmosterol to yield cholesterol, respectively in a NADPH-dependent reaction. The function of the potato sterol side chain reductase (SSR2) was also confirmed in RNAi-silenced potato lines which showed a significant drop of cholesterol and the predominant steroidal glycoalkaloids α-chaconine and α-solanine in the respective transformed lines. In addition, SSR2 disrupted potato lines also revealed the same metabolic profile as obtained for the RNAi-silenced plants. The results of both experiments with SSR2 mutated potato plants underline the metabolic connection between cholesterol biosynthesis and α-solanine/α-chaconine biosynthesis.

Genes (20): Glyma.11G112000, Glyma.12G038200, SQS1, PSS, SQS2, SS, SQE2, SQE1, SQE3, SE, KcCAS, cs1, OSCPNX1, RcCAS, ACX, LOC_Os02g04710, CAS1, AT3BETAHSD/D2, AT3BETAHSD/D1, SSR2

Identifier: PWY-6663
Pathway class: Triterpenoid Biosynthesis; Sterol Biosynthesis
Sub-pathways: epoxysqualene biosynthesis
Linked pathways: (3S)-2,3-epoxy-2,3-dihydrosqualene -> phytosterol biosynthesis (plants) -> soybean saponin I biosynthesis; (2E,6E)-farnesyl pyrophosphate -> trans, trans-farnesyl pyrophosphate biosynthesis
Expected taxonomic range: Magnoliopsida
References: PMID 12692338, 9927639, 12100483, 10198111, 11278759, 8602526, 7791536, 1913877, 19139393

Summary:
General Background Sterols are isoprenoid-derived molecules that have essential functions in eukaryotes in general, and in higher plants in particular. In vertebrates cholesterol is by far the major sterol, whereas a mixture of various sterols is present in higher plants: sitosterol (usually predominant), stigmasterol, campesterol, isofucosterol, brassicasterol and cholesterol. Sterols are present in three forms: free sterols (the major form with a free 3β-hydroxyl), steryl esters and steryl glucosides. Free sterols are integral components of the membrane lipid bilayer and thus interact with some molecular species of phosphoglycero(sphingo) lipids. The extent of this interaction plays a functional role in the regulation of membrane fluidity and permeability. Sterols have also been shown to play important roles in embryonic development of vertebrates and the formation of membrane microdomains (rafts), which may constitute signaling centers for multiple pathways [PMID 11278759]. Finally, sterols are precursors of compounds with a high physiological activity such as brassinosteroids, an important class of plant hormones involved in growth and development [PMID 8602526], ecdysteroids in invertebrates [PMID 7791536] and plants, and antheridiol and oogoniols, sexual pheromones of aquatic fungi belonging to the saprolegniale class [PMID 1913877]. In plants: There is evidence that cholesterol is made in small amounts in Arabidopsis [PMID 12215500, 11319028] and pea [PMID 10198111] under normal conditions, though it may be present at higher levels in some members of the Solanaceae family [PMID 15377227, 12692338], such as potato [PMID 12692338]. In Arabidopsis this level rises when upstream enzymatic activities are disrupted [PMID 12215500, 11319028, 15078327, 12100483]. While our knowledge of the major sterol biosynthesis pathway in plants (see plant sterol biosynthesis I) has benefitted greatly from the study of Arabidopsis thaliana and the accumulated intermediates that form when key biosynthetic enzymes are inactivated through mutation, this research has not fully clarified the path of cholesterol biosynthesis in this species. Similar questions remain about the biosynthesis of cholesterol in other plant species. For example, alternative pathways that utilize lanosterol may exist [PMID 19139393]. However, the steps depicted in this pathway involve the same sequence of enzymatic modifications described in plant sterol biosynthesis I and may involve many of the same enzymes.
